Increase, Lipid peroxidation leads to Inflammation, Liver
Key event relationship 3713, AOP-Wiki
Upstream event: Increase, Lipid peroxidation
Downstream event: Inflammation, Liver

Part of:
- Suppression of Keap1 cysteine oxidation leading to liver inflammation (AOP 615)